tight junction
Organism: Homo sapiens
Source: OmniPath, functional category of intercellular communication

Members (146):
ACTB, ADCYAP1R1, AFDN, AJAP1, AJUBA, AMOT, AMOTL1, AMOTL2, ANK3, AOC1, APC, ARHGAP17, ARHGEF2, ASH1L, C1QTNF5, CCDC85C, CCND1, CDH5, CDK4, CGN, CGNL1, CLDN1, CLDN10, CLDN11, CLDN12, CLDN14, CLDN15, CLDN16, CLDN17, CLDN18, CLDN19, CLDN2, CLDN20, CLDN22, CLDN23, CLDN24, CLDN25, CLDN3, CLDN34, CLDN4, CLDN5, CLDN6, CLDN7, CLDN8, CLDN9, CLDND1, CLMP, CRB3, CTNNB1, CXADR
CYTH1, CYTH2, CYTH3, CYTH4, CYTIP, DLG1, DLG3, DSG3, DSP, DST, ECT2, EPB41L4B, EPCAM, EPHA2, EPPK1, ESAM, F11R, FRMD4A, FRMD4B, FRMPD2, FZD5, GJA1, IGSF5, ILDR1, ILDR2, JAM2, JAM3, JAML, JUP, LIN7A, LIN7B, LIN7C, LSR, LUZP1, MAGI1, MAGI2, MAGI3, MAP3K1, MAPK15, MARVELD2, MARVELD3, MICALL2, MPDZ, MPP7, MTDH, MXRA8, NECTIN1, NHS, NPHP1, NPHP4
OCEL1, OCLN, PALS1, PARD3, PARD3B, PARD6A, PARD6B, PARD6G, PATJ, PDCD6IP, PLXDC1, PMP22, POF1B, POPDC1, PRKCI, PRKCZ, RAB13, RAP2B, RAP2C, RAPGEF2, RIGI, RPGRIP1L, SAPCD2, SH3BP1, SHROOM2, SIPA1L3, STRN, SYMPK, SYNPO, TBCD, TGFBR1, TJAP1, TJP1, TJP2, TJP3, TMEM114, TRAF4, UBN1, USP53, VAPA, VASP, WNK3, WNK4, WWTR1, YAP1, YBX3